an N-acyl-15-methylhexadecasphing-4-enine + a 1,2-diacyl-sn-glycero-3-phosphocholine = an N-acyl-15-methylhexadecasphing-4-enine-1-phosphocholine + a 1,2-diacyl-sn-glycerol
Rhea reaction RHEA:34607

Left side:
- an N-acyl-15-methylhexadecasphing-4-enine [N-acyl-15-methylhexadecasphing-4-enine]: CHEBI:70846; formula C18H34NO3R, charge 0; SMILES *C(=O)N[C@@H](CO)[C@H](O)/C=C/CCCCCCCCCC(C)C
- a 1,2-diacyl-sn-glycero-3-phosphocholine [1,2-diacyl-sn-glycero-3-phosphocholine]: CHEBI:57643; formula C10H18NO8PR2, charge 0; SMILES [1*]C(=O)OC[C@H](COP(=O)([O-])OCC[N+](C)(C)C)OC([2*])=O
Right side:
- an N-acyl-15-methylhexadecasphing-4-enine-1-phosphocholine [N-acyl-15-methylhexadecasphing-4-enine-1-phosphocholine]: CHEBI:70775; formula C23H46N2O6PR, charge 0; SMILES *C(=O)N[C@@H](COP(=O)([O-])OCC[N+](C)(C)C)[C@H](O)/C=C/CCCCCCCCCC(C)C
- a 1,2-diacyl-sn-glycerol [1,2-diacyl-sn-glycerol]: CHEBI:17815; formula C5H6O5R2, charge 0; SMILES [1*]C(=O)OC[C@H](CO)OC([2*])=O
Reaction SMILES (left to right): *C(=O)N[C@@H](CO)[C@H](O)/C=C/CCCCCCCCCC(C)C.[1*]C(=O)OC[C@]([H])(COP(=O)([O-])OCC[N+](C)(C)C)OC([2*])=O>>*C(=O)N[C@@H](COP(=O)([O-])OCC[N+](C)(C)C)[C@H](O)/C=C/CCCCCCCCCC(C)C.[1*]C(=O)OC[C@H](CO)OC([2*])=O
Status: approved, chemically balanced.
Specific form of: an N-acyl-sphingoid base + a 1,2-diacyl-sn-glycero-3-phosphocholine = an N-(acyl)-sphingosylphosphocholine + a 1,2-diacyl-sn-glycerol (RHEA:81451)

Enzymes curated in Swiss-Prot (3 proteins, 1 organisms):
- Caenorhabditis elegans: sms-2, Phosphatidylcholine:ceramide cholinephosphotransferase 2 (Q20735; physiological direction left-to-right and right-to-left; curator inference; PMID:14685263); sms-3, Putative phosphatidylcholine:ceramide cholinephosphotransferase 3 (Q965Q4; physiological direction left-to-right and right-to-left; curator inference); sms-1, Phosphatidylcholine:ceramide cholinephosphotransferase 1 (Q9U3D4; physiological direction left-to-right and right-to-left; curator inference; PMID:14685263)

Literature: PMID:14685263
